Text mining of the figure suggests these Homo sapiens genes: HNRNPL, IFNG, TF, STAT1, PHGDH, SLC7A11, SLC3A2, DECR1, CEMIP, ITPR3, ACSL4, RB1, DNMT1, STEAP3, LPCAT3, TFEB, NCOA4, GPX4, SGK2, SOX15, AOC1, MTOR

Caption: In PCa, ferroptosis can be regulated through mechanisms involving GSH, lipid metabolism, iron metabolism, the ROS signaling pathway, and the mTOR signaling pathway. Abbreviations: PUFAs, polyunsaturated fatty acids; CoA, coenzyme A; PL-PUFAs, phospholipid-containing PUFAs; ACSL4, acyl-CoA synthetase long-chain family member 4; LPCAT3, lysophosphatidylcholine acyltransferase 3; TF, transferrin; TFR1, transferrin receptor 1; STEAP3, iron oxide reductase steam 3; DMT1, divalent metal transporter 1; NCOA4, nuclear receptor coactivator 4; LIP, labile iron pool; SLC7A11, solute carrier family 7 member 11; SLC3A2, solute carrier family 3 member 2; GSH, glutathione; GSSG, Oxidized glutathione; GPX4, glutathione peroxidase 4; NRF2, nuclear factor erythroid 2-related factor 2; ROS, Reactive Oxygen Species; SGK2, serum/glucocorticoid regulated kinase 2; CEMIP, cell migration-inducing protein; HnRNP L, heterogeneous nuclear ribonucleoprotein L; PHGDH, phosphoglycerate dehydrogenase; PPI, Polyphyllin I; TFEB, transcription factor EB; AOC1, amine oxidase copper-containing 1
Paper: Mechanisms of ferroptosis and targeted therapeutic approaches in urological malignancies. Wenjie Ma, et al. Cell Death Discov. 2024;10(NA). PMC11464522, F3
Pathway figure: Molecular mechanism of ferroptosis in PCa
